Relations of Homo sapiens H2BC3 in Comparative Toxicogenomics Database, through Pathway Commons
This database curates links between chemicals and genes. Its gene-to-gene pairs are inferred by rule, often only because both genes are linked to the same chemical, so the cited papers may not show a direct effect.

H2BC3 has its state changed by FLOT1 [PMID 22669515, 25895662]; FLOT2 [PMID 22669515, 25895662].
H2BC3 is affected by (+)-catechin [PMID 24763279]; (-)-demecolcine [PMID 23649840]; Dasatinib [PMID 20579391]; N(alpha)-methyl-L-tryptophan [PMID 31054353]; N-Nitrosopyrrolidine [PMID 32234424]; O-methyleugenol [PMID 32234424]; Vincristine [PMID 23649840]; aflatoxin B1 [PMID 27153756, 32234424]; antimycin A [PMID 33512557]; benzo[a]pyrene [PMID 20127859, 27901495, 32234424]; bicalutamide [PMID 15790403]; bisphenol A [PMID 29275510]; cisplatin [PMID 27594783]; copper(II) sulfate [PMID 19549813]; deguelin [PMID 33512557]; dimethylarsinous acid [PMID 23876855]; dioxygen [PMID 26516004]; fenpyroximate [PMID 33512557]; folic acid [PMID 24657277]; formaldehyde [PMID 23649840]; hydrogen peroxide [PMID 20044591]; menadione [PMID 20044591]; methotrexate [PMID 24657277]; methylisothiazolinone [PMID 31629900]; naphthoquinone [PMID 23811387].
H2BC3 is affected by paracetamol [PMID 22230336]; paraquat [PMID 35182771]; potassium chromate [PMID 22714537]; pyrimidifen [PMID 33512557]; rotenone [PMID 33512557]; silicon dioxide [PMID 25895662]; sodium arsenite [PMID 24516582, 25266719]; tebufenpyrad [PMID 33512557]; thifluzamide [PMID 33512557]; urethane [PMID 28818685].